MNXR176626: ribostamycin:(S)-2-hydroxy-4-glutamyl-4-aminobutanoyl-[BtrI acyl-carrier protein] (S)-2-hydroxy-4-glutamyl-4-aminobutanoate transferase

Reaction: gamma-L-glutamyl-butirosin B + a BtrI [glutamyl-carrier protein] = 2-H-4-G-glutamylamino-butanoyl-BtrI + ribostamycin
Not balanced or not checked.
EC numbers: 2.3.2.-; 2.3.2.19 (ribostamycin 4-(gamma-L-glutamylamino)-(S)-2-hydroxybutanoate transferase)

The same reaction in each source database:
- ModelSEED rxn23477 (ribostamycin:(S)-2-hydroxy-4-glutamyl-4-aminobutanoyl-[BtrI acyl-carrier protein] (S)-2-hydroxy-4-glutamyl-4-aminobutanoate transferase; RXN-13217.c): Vistamycin + 2-H-4-G-glutamylamino-butanoyl-BtrI = H+ + gamma-L-Glutamyl-butirosin B + BtrI-Acyl-Carrier-Proteins
